Organism: Homo sapiens

Regulation collected from pathway and interaction resources:
- E2F4 (Transcription factor E2F4) regulates transcription of [this gene product] [HTRIdb; PMID 17531812]

Intercellular roles and location: intracellular

Target: KICS2
Identifier: Q96MD2
Protein name: KICSTOR subunit 2